EC 1.1.1.B25: norsolorinate ketoreductase (BRENDA)
Reaction: (1'S)-averantin + NAD(P)+ = norsolorinate + NAD(P)H + H+
Class: Oxidoreductases > Acting on the CH-OH group of donors > With NAD+ or NADP+ as acceptor
Synonyms: nor-1, nor-1 protein
BRENDA pathways: aflatoxin biosynthesis
MetaCyc pathways: (1'S,5'S)-averufin biosynthesis

Yabe, K.; Nakamura, Y.; Nakajima, H.; Ando, Y.; Hamasaki, T. Enzymatic conversion of norsolorinic acid to averufin in aflatoxin biosynthesis (1991), Appl. Environ. Microbiol., 57, 1340-1345.
Organisms: Aspergillus parasiticus, Aspergillus parasiticus NIAH-26
Natural substrates and products: norsolorinate + NADH + H+ -> (1'S)-averantin + NAD+ (the enzyme catalyzes a reaction in the aflatoxin biosynthesis pathway) [Aspergillus parasiticus, Aspergillus parasiticus NIAH-26]; norsolorinate + NADPH + H+ -> (1'S)-averantin + NADP+ (the enzyme catalyzes a reaction in the aflatoxin biosynthesis pathway) [Aspergillus parasiticus, Aspergillus parasiticus NIAH-26]
Substrates and products: norsolorinate + NADH + H+ <=> (1'S)-averantin + NAD+ (assay with postmicrosome (cytosol) fraction. The reverse reaction is promoted by the addition of NAD+or NADP+) [Aspergillus parasiticus, Aspergillus parasiticus NIAH-26]; norsolorinate + NADPH + H+ <=> (1'S)-averantin + NADP+ (assay with postmicrosome (cytosol) fraction. The reverse reaction is promoted by the addition of NAD+or NADP+) [Aspergillus parasiticus, Aspergillus parasiticus NIAH-26]
Cofactors: NAD+ [Aspergillus parasiticus]; NADH [Aspergillus parasiticus]; NADP+ [Aspergillus parasiticus]; NADPH [Aspergillus parasiticus]

Yabe, K.; Matsuyama, Y.; Ando, Y.; Nakajima, H.; Hamasaki, T. Stereochemistry during aflatoxin biosynthesis: Conversion of norsolorinic acid to averufin (1993), Appl. Environ. Microbiol., 59, 2486-2492.
Organisms: Aspergillus parasiticus, Aspergillus parasiticus NIAH-26
Natural substrates and products: norsolorinate + NADPH + H+ -> (1'S)-averantin + NADP+ [Aspergillus parasiticus]
Substrates and products: norsolorinate + NADPH + H+ <=> (1'S)-averantin + NADP+ ((1'S)-averantin is exclusively produced from norsolorinate in the presence of NADPH. Also, only (1'S)-averantin, and not (1'R)-averantin serves as a substrate for the reverse reaction from averantin to norsolorinate) [Aspergillus parasiticus]
Localisation: cytosol [Aspergillus parasiticus]

Trail, F.; Chang, P.K.; Cary, J.; Linz, J.E. Structural and functional analysis of the nor-1 gene involved in the biosynthesis of aflatoxins by Aspergillus parasiticus (1994), Appl. Environ. Microbiol., 60, 4078-4085.
Organisms: Aspergillus parasiticus, Aspergillus parasiticus SU-1
Protein: aflD (Q00278) [Aspergillus parasiticus, Aspergillus parasiticus SU-1]
Names used: nor-1 [Aspergillus parasiticus]

Zhou, R.; Linz, J.E. Enzymatic function of the nor-1 protein in aflatoxin biosynthesis in Aspergillus parasiticus (1999), Appl. Environ. Microbiol., 65, 5639-5641.
Organisms: Aspergillus parasiticus, Aspergillus parasiticus ATCC 56774
Natural substrates and products: norsolorinate + NADPH + H+ -> (1'S)-averantin + NADP+ [Aspergillus parasiticus, Aspergillus parasiticus ATCC 56774]
Cofactors: NADPH [Aspergillus parasiticus]
Cloning: expression in Escherichia coli [Aspergillus parasiticus]
Names used: nor-1 [Aspergillus parasiticus]; nor-1 protein [Aspergillus parasiticus]

Lee, L.W.; Chiou, C.H.; Klomparens, K.L.; Cary, J.W.; Linz, J.E. Subcellular localization of aflatoxin biosynthetic enzymes Nor-1, Ver-1, and OmtA in time-dependent fractionated colonies of Aspergillus parasiticus (2004), Arch. Microbiol., 181, 204-214.
Organisms: Aspergillus parasiticus, Aspergillus parasiticus SU-1
Localisation: cytosol [Aspergillus parasiticus]
Names used: nor-1 [Aspergillus parasiticus]